RHEA:73471: D-ornithine(in) + L-ornithine(out) = D-ornithine(out) + L-ornithine(in)

Left side:
- D-ornithine [D-ornithinium(1+)] (inside): CHEBI:57668; formula C5H13N2O2, charge 1; SMILES [NH3+]CCC[C@@H]([NH3+])C(=O)[O-]
- L-ornithine [L-ornithinium(1+)] (outside): CHEBI:46911; formula C5H13N2O2, charge 1; SMILES [NH3+]CCC[C@H]([NH3+])C(=O)[O-]
Right side:
- D-ornithine [D-ornithinium(1+)] (outside): CHEBI:57668; formula C5H13N2O2, charge 1; SMILES [NH3+]CCC[C@@H]([NH3+])C(=O)[O-]
- L-ornithine [L-ornithinium(1+)] (inside): CHEBI:46911; formula C5H13N2O2, charge 1; SMILES [NH3+]CCC[C@H]([NH3+])C(=O)[O-]
Reaction SMILES (left to right): [NH3+]CCC[C@@H]([NH3+])C(=O)[O-].[NH3+]CCC[C@H]([NH3+])C(=O)[O-]>>[NH3+]CCC[C@@H]([NH3+])C(=O)[O-].[NH3+]CCC[C@H]([NH3+])C(=O)[O-]
Status: approved, transport across a membrane, chemically balanced.

Enzymes curated in Swiss-Prot (1 proteins, 1 organisms):
- Homo sapiens (Human): SLC25A2, Mitochondrial ornithine transporter 2 (Q9BXI2; experimental; PMID:12807890)

Literature: PMID:12807890
